Participants:
- pentadecanoate: CHEBI:78795; formula C15H29O2, charge -1; SMILES CCCCCCCCCCCCCCC(=O)[O-]
- ATP [ATP(4−)]: CHEBI:30616; formula C10H12N5O13P3, charge -4; SMILES Nc1ncnc2c1ncn2[C@@H]1O[C@H](COP(=O)([O-])OP(=O)([O-])OP(=O)([O-])[O-])[C@@H](O)[C@H]1O
- CoA [coenzyme A(4−)]: CHEBI:57287; formula C21H32N7O16P3S, charge -4; SMILES CC(C)(COP(=O)([O-])OP(=O)([O-])OC[C@H]1O[C@@H](n2cnc3c(N)ncnc32)[C@H](O)[C@@H]1OP(=O)([O-])[O-])[C@@H](O)C(=O)NCCC(=O)NCCS
- pentadecanoyl-CoA [pentadecanoyl-CoA(4−)]: CHEBI:74309; formula C36H60N7O17P3S, charge -4; SMILES CCCCCCCCCCCCCCC(=O)SCCNC(=O)CCNC(=O)[C@H](O)C(C)(C)COP(=O)([O-])OP(=O)([O-])OC[C@H]1O[C@@H](n2cnc3c(N)ncnc32)[C@H](O)[C@@H]1OP(=O)([O-])[O-]
- AMP [adenosine 5'-monophosphate(2−)]: CHEBI:456215; formula C10H12N5O7P, charge -2; SMILES Nc1ncnc2c1ncn2[C@@H]1O[C@H](COP(=O)([O-])[O-])[C@@H](O)[C@H]1O
- diphosphate [diphosphate(3−)]: CHEBI:33019; formula HO7P2, charge -3; SMILES O=P([O-])([O-])OP(=O)([O-])O
Reaction SMILES (left to right): CCCCCCCCCCCCCCC(=O)[O-].NC1=NC=NC2=C1N=CN2[C@@H]1O[C@H](COP(=O)([O-])OP(=O)([O-])OP(=O)([O-])[O-])[C@@H](O)[C@H]1O.CC(C)(COP(=O)([O-])OP(=O)([O-])OC[C@H]1O[C@@H](N2C=NC3=C2N=CN=C3N)[C@H](O)[C@@H]1OP(=O)([O-])[O-])[C@@H](O)C(=O)NCCC(=O)NCCS>>CCCCCCCCCCCCCCC(=O)SCCNC(=O)CCNC(=O)[C@H](O)C(C)(C)COP(=O)([O-])OP(=O)([O-])OC[C@H]1O[C@@H](N2C=NC3=C2N=CN=C3N)[C@H](O)[C@@H]1OP(=O)([O-])[O-].NC1=NC=NC2=C1N=CN2[C@@H]1O[C@H](COP(=O)([O-])[O-])[C@@H](O)[C@H]1O.O=P([O-])([O-])OP(=O)([O-])O
Status: approved, chemically balanced.

Enzymes curated in Swiss-Prot (2 proteins, 1 organisms):
- Saccharomyces cerevisiae (strain ATCC 204508 / S288c) (Baker's yeast): FAA1, Long-chain-fatty-acid--CoA ligase 1 (P30624; physiological direction left-to-right; experimental; PMID:8206942); FAA2, Long-chain-fatty-acid--CoA ligase 2 (P39518; physiological direction left-to-right; experimental; PMID:8206942)

Literature: PMID:8206942

These participants make up RHEA:44076: pentadecanoate + ATP + CoA = pentadecanoyl-CoA + AMP + diphosphate
Gene Ontology function: GO:0004467 long-chain fatty acid-CoA ligase activity
Specific form of: a long-chain fatty acid + ATP + CoA = a long-chain fatty acyl-CoA + AMP + diphosphate (RHEA:15421)
